# RHEB+GDP (GTP-binding protein Rheb, RHEB, UniProt Q15382)

Organism: Homo sapiens
Cofactors: Guanosine diphosphate

## Reactions it takes part in
RHEB+GTP => RHEB+GDP

## Function
Stimulates the phosphorylation of S6K1 and EIF4EBP1 through activation of mTORC1 signaling. Activates the protein kinase activity of mTORC1. Has low intrinsic GTPase activity